Tissue resident cell activation
Key event 1492, AOP-Wiki

Level of organisation: Cellular
Component: process cell activation involved in immune response (GO:0002263), action increased
Upstream events: Increase, Cell injury/death; Increase in reactive oxygen and nitrogen species (RONS); Increase, DNA damage; Deposition of Energy; Increase, Oxidative Stress
Downstream events: Increased Pro-inflammatory mediators; Increase, Pro-Inflammatory Mediators
Taxa (evidence): human, Macaca fascicularis, rat, mouse, zebrafish
Life stages: All life stages

Part of:
- Binding of electrophilic chemicals to SH(thiol)-group of proteins and /or to seleno-proteins involved in protection against oxidative stress during brain development leads to impairment of learning and memory (AOP 17, as key event)
- Protein Alkylation leading to Liver Fibrosis (AOP 38, as key event)
- Increased DNA damage leading to increased risk of breast cancer (AOP 293, as key event)
- Increased reactive oxygen and nitrogen species (RONS) leading to increased risk of breast cancer (AOP 294, as key event)
- Deposition of Energy Leading to Learning and Memory Impairment (AOP 483, as key event)

How it works:
Tissue resident cell activation is considered as a hallmark of inflammation irrespective of the tissue type. Strategically placed cells within tissues respond to noxious stimuli, thus regulating the recruitment of neutrophil and the initiation and resolution of inflammation (Kim and Luster, 2015). Examples for these cells are resident immune cells, parenchymal cells, vascular cells, stromal cells, or smooth muscle cells. These cells may be specific for a certain tissue, but they have a common tissue-independent role.
Under healthy conditions there is a homeostatic state, characterized as a generally quiescent cellular milieu. Various danger signals or alarmins that are involved in induction of inflammation like pathogen-associated molecular pattern molecules (PAMPs) and damage-associated molecular pattern molecules (DAMPs) activate these resident cells in affected tissues.
Examples of well-characterized DAMPs (danger signals or alarmins) (Saïd-Sadier and Ojcius, 2012; Roh and Sohn, 2018; Dukay et al., 2019)
DAMPs | Receptors | Outcome of receptor ligation
Extracellular nucleotides (ATP, ADP, adenosine) | PI, P2X and P2Y receptors (ATP, ADP); Al, A2A, A2B and A3 receptors (adenosine) | Dendritic cell (DC) maturation, chemotaxis, secretion of cytokines (IL-1β, IL-18), inflammation
Extracellular heat shock proteins | CD14, CD91, scavenger receptors, TLR4, TLR2, CD40 | DC maturation, cytokine induction, DC, migration to lymph nodes
Extracellular HMGB1 | RAGE, TLR2, TLR4 | Chemotaxis, cytokine induction, DC activation, neutrophil recruitment, inflammation, activation of immune cells
Uric acid crystals | CD14, TLR2, TLR4 | DC activation, cytokine induction, neutrophil recruitment, gout induction
Oxidative stress | Intracellular redox- sensitive proteins | Cell death, release of endogenous DAMPs, inflammation
Laminin | Integrins | Neutrophil recruitment, chemotaxis
S100 proteins or calgranulins | RAGE | Neutrophil recruitment, chemotaxis, cytokine secretion, apoptosis
Hyaluronan | TLR2, TLR4, CD44 | DC maturation, cytokine production, adjuvant activity
Heat shock proteins (HSPs) | Scavenger receptors, TLR2, TLR4 | Inflammation, cytokine production
Activation refers to a phenotypic modification of the resident cells that includes alterations in their secretions, activation of biosynthetic pathways, production of pro-inflammatory proteins and lipids, and morphological changes. While these represent a pleiotropic range of responses that can vary with the tissue, there are a number of common markers or signs of activation that are measurable.
Examples of Common markers are
-
CD11b
-
Iba1
-
GFAP CD68 CD86
-
Mac-1 NF-kB AP-1
-
Jnk
-
P38/MAPK
These described commonalities allow the use of this KE as a hub KE in the AOP network. However, despite the similarities in the inflammatory process, the type of reactive cells and the molecules triggering their reactivity may be tissue-specific. Therefore, for practical reasons, a tissue specific description of the reactive cells and of the triggering factors is necessary in order to specify in a tissue-specific manner, which cell should be considered and what should be measured.
Brain
The most easily detectable feature of brain inflammation or neuroinflammation is activation of microglial cells and astrocytes. It is evidenced by changes in shape, increased expression of certain antigens, and accumulation and proliferation of the glial cells in affected regions (Aschner, 1998; Graeber & Streit, 1990; Monnet-Tschudi et al, 2007; Streit et al, 1999; Kraft and Harry, 2011; Claycomb et al., 2013). Upon stimulation by cytokines, chemokines or inflammogens (e.g. from pathogens or from damaged neurons), both glial cell types activate inflammatory signaling pathways, which result in increased expression and/or release of inflammatory mediators such as cytokines, eicosanoids, and metalloproteinases (Dong & Benveniste, 2001) (cf KE: pro- inflammatory mediators, increased), as well as in the production of reactive oxygen species (ROS) and nitrogen species (RNS) (Brown & Bal-Price, 2003). Different types of activation states are possible for microglia and astrocytes, resulting in pro- inflammatory or anti-inflammatory signaling, and other cellular functions (such as phagocytosis) (Streit et al., 1999; Nakajima and Kohsaka, 2004). Therefore, neuroinflammation can have both neuroprotective/neuroreparative and neurodegenerative consequences (Carson et al., 2006; Monnet-Tschudi et al, 2007; Aguzzi et al., 2013 ; Glass et al., 2010). Under normal physiological conditions, microglial cells survey the nervous system for neuronal integrity (Nimmerjahn et al, 2005) and for invading pathogens (Aloisi, 2001; Kreutzberg, 1995; Kreutzberg, 1996; Rivest, 2009). They are the first type of cell activated (first line of defense), and can subsequently induce astrocyte activation (Falsig, 2008). Two distinct states of microglial activation have been described (Gordon, 2003; Kigerl et al, 2009; Maresz et al, 2008; Mosser & Edwards, 2008; Perego et al; Ponomarev et al, 2005): The M1 state is classically triggered by interferon-gamma and/or other pro-inflammatory cytokines, and this state is characterized by increased expression of integrin alpha M (Itgam) and CD86, as well as the release of pro-inflammatory cytokines (TNF-alpha, IL- 1beta, IL-6), and it is mostly associated with neurodegeneration. The M2 state is triggered by IL-4 and IL-13 (Maresz et al, 2008; Perego et al, 2011; Ponomarev et al, 2007) and induces the expression of mannose receptor 1 (MRC1), arginase1 (Arg 1) and Ym1/2; it is involved in repair processes. The activation of astrocytes by microglia-derived cytokines or TLR agonists resembles the microglial M1 state (Falsig 2006). Although classification of the M1/M2 polarization of microglial cells may be considered as a simplification of authentic microglial reaction states (Ransohoff, 2016), a similar polarization of reactive astrocytes has been described recently Liddlelow et al., 2017): Interleukin-1 alpha (IL-1a), TNF and subcomponent q (C1q) released by activated microglial cells induce A1-reactive astrocytes, which lose the ability to promote neuronal survival, outgrowth, synaptogenesis and phagocytosis and induce the death of neurons and oligodendrocytes.

How it is measured or detected:
Measurement targets are cell surface and intracellular markers; the specific markers may be cell and species-specific.
Available methods include cytometry, immunohistochemistry, gene expression sequencing; western blotting, ELISA, and functional assays.
BRAIN
Neuroinflammation, i.e. the activation of glial cells can be measured by quantification of cellular markers (most commonly), or of released mediators (less common). As multiple activation states exist for the two main cell types involved, it is necessary to measure several markers of neuroinflammation:
Microglial activation can be detected based on the increased numbers of labeled microglia per volume element of brain tissue (due to increase of binding sites, proliferation, and immigration of cells) or on morphological changes. A specific microglial marker, used across different species, is CD11b. Alternatively various specific carbohydrate structures can be stained by lectins (e.g. IB4). Beyond that, various well-established antibodies are available to detect microglia in mouse tissue (F4/80), phagocytic microglia in rat tissue (ED1) or more generally microglia across species (Iba1). Transgenic mice are available with
fluorescent proteins under the control of the CD11b promoter to easily quantify microglia without the need for specific stains.
The most frequently used astrocyte marker is glial fibrillary acidic protein, GFAP (99% of all studies) (Eng et al., 2000). This protein is highly specific for astrocytes in the brain, and antibodies are available for immunocytochemical detection. In neuroinflammatory brain regions, the stain becomes more prominent, due to an upregulation of the protein, a shape change/proliferation of the cells, and/or better accessibility of the antibody. Various histological quantification approaches can be used. Occasionally, alternative astrocytic markers, such as vimentin of the S100beta protein, have been used for astrocyte staining (Struzynska et al., 2007). Antibodies for complement component 3 (C3), the most characteristic and highly upregulated marker of A1 neurotoxic reactive astrocytes are commercially available.
All immunocytochemical methods can also be applied to cell culture models.
In patients, microglial accumulation can be monitored by PET imaging, using [11C]-PK 11195 as a microglial marker (Banati et al., 2002).
Activation of glial cells can be assessed in tissue or cell culture models also by quantification of sets of M1/M2 phenotype markers. This can for instance be done by PCR quantification, immunocytochemistry, immunoblotting.
Itgam, CD86 expression as markers of M1 microglial phenotype Arg1, MRC1, as markers of M2 microglial phenotype
(for descriptions of techniques, see Falsig 2004; Lund 2006 ; Kuegler 2010; Monnet-Tschudi et al., 2011; Sandström et al., 2014; von Tobel et al., 2014)
LIVER:
Kupffer cell activation can be measured by means of expressed cytokines, e.g. tissue levels of TNF-a [Vajdova et al,2004], IL-6 expression, measured by immunoassays or Elisa (offered by various companies), soluble CD163 [Grønbaek etal., 2012; Møller etal.,2012] or increase in expression of Kupffer cell marker genes such as Lyz, Gzmb, and Il1b, (Genome U34A Array, Affymetrix); [Takahara et al.,2006]

Taxonomic applicability:
Extend to at least invertebrates
Not to plants and not to single-celled organisms
BRAIN:
Tissue resident activation is observed in human, monkey, rat, mouse, and zebrafish, in association with neurodegeneration or following toxicant exposure. Some references (non-exhaustive list) are given below for illustration:
Human: Vennetti et al., 2006
Monkey (Macaca fascicularis): Charleston et al., 1994, 1996
Rat: Little et al., 2012; Zurich et al., 2002; Eskes et al., 2002
Mouse: Liu et al., 2012
Zebrafish: Xu et al., 2014.
LIVER:
Human: Su et al., 2002; Kegel et al., 2015; Boltjes et al.,2014
Rat: Luckey and Peterson,2001
Mouse: Dalton t al., 2009
Taxonomic applicability: Tissue resident activation is observed in human, monkey, rat, mouse, and zebrafish, in association with neurodegeneration or following toxicant exposure. (Vennetti et al., 2006; Charleston et al., 1994, 1996; Little et al., 2012; Zurich et al., 2002; Eskes et al., 2002; Liu et al., 2012; Xu et al., 2014, Su et al., 2002; Kegel et al., 2015; Boltjes et al.,2014, Luckey and Peterson,2001, Dalton t al., 2009).
Life stage applicability: This key event is mainly applicable to all life stages most evidence is derived from adult models (Betlazar et al., 2016; Paladini et al., 2021).
Sex applicability: This key event is not sex specific (Betlazar et al., 2016; Paladini et al., 2021).
Evidence for perturbation by a prototypic stressor: Current literature provides ample evidence of tissue resident cell activation being induced by ionizing radiation (Allen et al., 2020; Krukowski et al., 2018; Parihar et al., 2020; Parihar et al., 2018; Parihar et al., 2016; Poulose et al., 2011; Raber et al., 2019; Sumam et al., 2013).

References:
Allen, B. D. et al. (2020), "Mitigation of helium irradiation-induced brain injury by microglia depletion", Journal of Neuroinflammation, Vol. 17/1, Nature, https://doi.org/10.1186/s12974-020-01790-9.
Betlazar, C. et al. (2016), "The impact of high and low dose ionising radiation on the central nervous system", Redox Biology, Vol. 9, Elsevier, Amsterdam, https://doi.org/10.1016/j.redox.2016.08.002.
Chan JK, Roth J, Oppenheim JJ, Tracey KJ, Vogl T, Feldmann M, Horwood N, Nanchahal J., Alarmins: awaiting a clinical response. J Clin Invest. 2012 Aug;122(8):2711-9.
Davies LC, Jenkins SJ, Allen JE, Taylor PR, Tissue-resident macrophages, Nat Immunol. 2013 Oct;14(10):986-95.
Escamilla-Tilch M, Filio-Rodríguez G, García-Rocha R, Mancilla-Herrera I, Mitchison NA, Ruiz-Pacheco JA, Sánchez-García FJ, Sandoval-Borrego D, Vázquez-Sánchez EA, The interplay between pathogen-associated and danger-associated molecular patterns: an inflammatory code in cancer? Immunol Cell Biol. 2013 Nov-Dec;91(10):601-10.
Hussell T, Bell TJ, Alveolar macrophages: plasticity in a tissue-specific context, Nat Rev Immunol. 2014 Feb;14(2):81-93. Kim ND, Luster AD. The role of tissue resident cells in neutrophil recruitment,Trends Immunol. 2015 Sep;36(9):547-55.
Krukowski, K. et al. (2018), "Female mice are protected from space radiation-induced maladaptive responses", Brain, Behavior, and Immunity, Vol. 74, Academic Press Inc., https://doi.org/10.1016/j.bbi.2018.08.008.
Paladini, M. S. et al. (2021), "Microglia depletion and cognitive functions after brain injury: From trauma to galactic cosmic ray", Neuroscience Letters, Vol. 741, Elsevier, Amsterdam, https://doi.org/10.1016/j.neulet.2020.135462.
Parihar, V. K. et al. (2016), "Cosmic radiation exposure and persistent cognitive dysfunction", Scientific Reports, Vol. 6/June, Nature Publishing Group, https://doi.org/10.1038/srep34774.
Parihar, V. K. et al. (2018), "Persistent nature of alterations in cognition and neuronal circuit excitability after exposure to simulated cosmic radiation in mice", Experimental Neurology, Vol. 305, Academic Press Inc., https://doi.org/10.1016/j.expneurol.2018.03.009.
Parihar, V. K. et al. (2020), "Sex-Specific Cognitive Deficits Following Space Radiation Exposure", Frontiers in behavioral neuroscience, Vol. 14, Frontiers, https://doi.org/10.3389/fnbeh.2020.535885.
Poulose, S. M. et al. (2011), "Exposure to 16O-particle radiation causes aging-like decrements in rats through increased oxidative stress, inflammation and loss of autophagy", Radiation Research, Vol. 176/6, BioOne, https://doi.org/10.1667/RR2605.1.
Raber, J. et al. (2019), "Combined Effects of Three High-Energy Charged Particle Beams Important for Space Flight on Brain, Behavioral and Cognitive Endpoints in B6D2F1 Female and Male Mice", Frontiers in physiology, Vol. 10, Frontiers, https://doi.org/10.3389/fphys.2019.00179.
Saïd-Sadier N, Ojcius DM., Alarmins, inflammasomes and immunity. Biomed J. 2012 Nov-Dec;35(6):437-49.
Schaefer L, Complexity of danger: the diverse nature of damage-associated molecular patterns, J Biol Chem. 2014 Dec 19;289(51):35237-45.
Suman, S. et al. (2013), "Therapeutic and space radiation exposure of mouse brain causes impaired DNA repair response and premature senescence by chronic oxidant production", Aging, Vol. 5/8, https://doi.org/10.18632/aging.100587.
BRAIN:
Aschner M (1998) Immune and inflammatory responses in the CNS: modulation by astrocytes. ToxicolLett 103: 283-287 Banati, R. B. (2002). "Visualising microglial activation in vivo." Glia 40: 206-217.
Brown GC, Bal-Price A (2003) Inflammatory neurodegeneration mediated by nitric oxide, glutamate, and mitochondria. Mol Neurobiol 27: 325-355
Charleston JS, Body RL, Bolender RP, Mottet NK, Vahter ME, Burbacher TM. 1996. Changes in the number of astrocytes and microglia in the thalamus of the monkey Macaca fascicularis following long-term subclinical methylmercury exposure. NeuroToxicology 17: 127-138.
Charleston JS, Bolender RP, Mottet NK, Body RL, Vahter ME, Burbacher TM. 1994. Increases in the number of reactive glia in the visual cortex of Macaca fascicularis following subclinical long-term methyl mercury exposure. ToxicolApplPharmacol 129: 196-206.
Dong Y, Benveniste EN (2001) Immune Function of Astrocytes. Glia 36: 180-190
Eng LF, Ghirnikar RS, Lee YL (2000) Glial Fibrillary Acidic Protein: GFAP-Thirty-One Years (1969-2000). NeurochemRes 25: 1439- 1451
Eskes C, Honegger P, Juillerat-Jeanneret L, Monnet-Tschudi F. 2002. Microglial reaction induced by noncytotoxic methylmercury treatment leads to neuroprotection via interactions with astrocytes and IL-6 release. Glia 37(1): 43-52.
Falsig J, Latta M, Leist M. Defined inflammatory states in astrocyte cultures correlation with susceptibility towards CD95-driven apoptosis. J Neurochem. 2004 Jan;88(1):181-93.
Falsig J, Pörzgen P, Lund S, Schrattenholz A, Leist M. The inflammatory transcriptome of reactive murine astrocytes and implications for their innate immune function. J Neurochem. 2006 Feb;96(3):893-907.
Falsig J, van Beek J, Hermann C, Leist M. Molecular basis for detection of invading pathogens in the brain. J Neurosci Res. 2008 May 15;86(7):1434-47.
Glass CK, Saijo K, Winner B, Marchetto MC, Gage FH (2010). Mechanisms underlying inflammation in neurodegeneration. Cell. 2010 Mar 19;140(6):918-34.
Gordon S (2003) Alternative activation of macrophages. Nat Rev Immunol 3: 23-35 Graeber MB, Streit WJ (1990) Microglia: immune network in the CNS. Brain Pathol 1: 2-5
Kigerl KA, Gensel JC, Ankeny DP, Alexander JK, Donnelly DJ, Popovich PG (2009) Identification of two distinct macrophage subsets with divergent effects causing either neurotoxicity or regeneration in the injured mouse spinal cord. J Neurosci 29: 13435-13444
Kuegler PB, Zimmer B, Waldmann T, Baudis B, Ilmjärv S, Hescheler J, Gaughwin P, Brundin P, Mundy W, Bal-Price AK, Schrattenholz A, Krause KH, van Thriel C, Rao MS, Kadereit S, Leist M. Markers of murine embryonic and neural stem cells, neurons and astrocytes: reference points for developmental neurotoxicity testing. ALTEX. 2010;27(1):17-42
Kreutzberg GW (1995) Microglia, the first line of defence in brain pathologies. Arzneimttelforsch 45: 357-360 Kreutzberg GW (1996) Microglia : a sensor for pathological events in the CNS. Trends Neurosci 19: 312-318
Liddelow SA, Guttenplan KA, Clarke LE, Bennett FC, Bohlen CJ, Schirmer L, et al. 2017. Neurotoxic reactive astrocytes are induced by activated microglia. Nature 541(7638): 481-487.
Little AR, Miller DB, Li S, Kashon ML, O'Callaghan JP. 2012. Trimethyltin-induced neurotoxicity: gene expression pathway analysis, q-RT-PCR and immunoblotting reveal early effects associated with hippocampal damage and gliosis. Neurotoxicol Teratol 34(1): 72-82.
Liu Y, Hu J, Wu J, Zhu C, Hui Y, Han Y, et al. 2012. alpha7 nicotinic acetylcholine receptor-mediated neuroprotection against dopaminergic neuron loss in an MPTP mouse model via inhibition of astrocyte activation. J Neuroinflammation 9: 98.
Lund S, Christensen KV, Hedtjärn M, Mortensen AL, Hagberg H, Falsig J, Hasseldam H, Schrattenholz A, Pörzgen P, Leist M. The dynamics of the LPS triggered inflammatory response of murine microglia under different culture and in vivo conditions. J Neuroimmunol. 2006 Nov;180(1-2):71-87.
Maresz K, Ponomarev ED, Barteneva N, Tan Y, Mann MK, Dittel BN (2008) IL-13 induces the expression of the alternative activation marker Ym1 in a subset of testicular macrophages. J Reprod Immunol 78: 140-148
Monnet-Tschudi F, Zurich MG, Honegger P (2007) Neurotoxicant-induced inflammatory response in three-dimensional brain cell cultures. Hum Exp Toxicol 26: 339-346
Monnet-Tschudi, F., A. Defaux, et al. (2011). "Methods to assess neuroinflammation." Curr Protoc Toxicol Chapter 12: Unit12 19.
Mosser DM, Edwards JP (2008) Exploring the full spectrum of macrophage activation. Nat Rev Immunol 8: 958-969
Nakajima K, Kohsaka S. 2004. Microglia: Neuroprotective and neurotrophic cells in the central nervous system. Current Drug Targets-Cardiovasc & Haematol Disorders 4: 65-84.
Perego C, Fumagalli S, De Simoni MG (2011) Temporal pattern of expression and colocalization of microglia/macrophage phenotype markers following brain ischemic injury in mice. J Neuroinflammation 8: 174
Ponomarev ED, Maresz K, Tan Y, Dittel BN (2007) CNS-derived interleukin-4 is essential for the regulation of autoimmune inflammation and induces a state of alternative activation in microglial cells. J Neurosci 27: 10714-10721
Ponomarev ED, Shriver LP, Maresz K, Dittel BN (2005) Microglial cell activation and proliferation precedes the onset of CNS autoimmunity. J Neurosci Res 81: 374-389
Ransohoff RM. 2016. A polarizing question: do M1 and M2 microglia exist? Nat Neurosci 19(8): 987-991.
Sandstrom von Tobel, J., D. Zoia, et al. (2014). "Immediate and delayed effects of subchronic Paraquat exposure during an early differentiation stage in 3D-rat brain cell cultures." Toxicol Lett. DOI : 10.1016/j.toxlet.2014.02.001
Struzynska L, Dabrowska-Bouta B, Koza K, Sulkowski G (2007) Inflammation-Like Glial Response in Lead-Exposed Immature Rat Brain. Toxicol Sc 95:156-162
von Tobel, J. S., P. Antinori, et al. (2014). "Repeated exposure to Ochratoxin A generates a neuroinflammatory response, characterized by neurodegenerative M1 microglial phenotype." Neurotoxicology 44C: 61-70.
Venneti S, Lopresti BJ, Wiley CA. 2006. The peripheral benzodiazepine receptor (Translocator protein 18kDa) in microglia: from pathology to imaging. Prog Neurobiol 80(6): 308-322.
Xu DP, Zhang K, Zhang ZJ, Sun YW, Guo BJ, Wang YQ, et al. 2014. A novel tetramethylpyrazine bis-nitrone (TN-2) protects against 6-hydroxyldopamine-induced neurotoxicity via modulation of the NF-kappaB and the PKCalpha/PI3-K/Akt pathways. Neurochem Int 78: 76-85.
Zurich M-G, Eskes C, Honegger P, Bérode M, Monnet-Tschudi F. 2002. Maturation-dependent neurotoxicity of lead aceate in vitro: Implication of glial reactions. J Neurosc Res 70: 108-116.
LIVER:
Baeck, C. et al. (2012), Pharmacological inhibition of the chemokine CCL2 (MCP-1) diminishes liver macrophage infiltration and steatohepatitis in chronic hepatic injury, Gut, vol. 61, no. 3, pp.416–426.
Boltjes, A. et al. (2014), The role of Kupffer cells in hepatitis B and hepatitis C virus infections, J Hepatol, vol. 61, no. 3, pp. 660-671.
Bouwens, L. et al. (1986), Quantitation, tissue distribution and proliferation kinetics of Kupffer cells in normal rat liver, Hepatology, vol. 6, no. 6, pp. 718-722.
Dalton, S.R. et al. (2009), Carbon tetrachloride-induced liver damage in asialoglycoprotein receptor-deficient mice, Biochem Pharmacol, vol. 77, no. 7, pp. 1283-1290.
Friedman, S.L. (2002), Hepatic Fibrosis-Role of Hepatic Stellate Cell Activation, MedGenMed, vol. 4, no. 3, pp. 27.
Grønbaek, H. et al. (2012), Soluble CD163, a marker of Kupffer cell activation, is related to portal hypertension in patients with liver cirrhosis, Aliment Pharmacol Ther, vol 36, no. 2, pp. 173-180.
Guo, J. and S.L. Friedman (2007), Hepatic Fibrogenesis, Semin Liver Dis, vol. 27, no. 4, pp. 413-426. Haubrich, W.S. (2004), Kupffer of Kupffer cells, Gastroenterology, vol. 127, no. 1, p. 16
Ide, M. et al. (2005), Effects of gadolinium chloride (GdCl(3)) on the appearance of macrophage populations and fibrogenesis in thioacetamide-induced rat hepatic lesions, J. Comp. Path, vol. 133, no. 2-3, pp. 92–102.
Kegel, V. et al. (2015), Subtoxic concentrations of hepatotoxic drugs lead to Kupffer cell activation in a human in vitro liver model: an approach to study DILI, Mediators Inflamm, 2015:640631, http://doi.org/10.1155/2015/640631.
Kershenobich Stalnikowitz, D. and A.B. Weissbrod (2003), Liver Fibrosis and Inflammation. A Review, Annals of Hepatology, vol. 2, no. 4, pp.159-163.
Kolios, G., V. Valatas and E. Kouroumalis (2006), Role of Kupffer Cells in the Pathogenesis of Liver Disease, World J.Gastroenterol, vol. 12, no. 46, pp. 7413-7420.
Luckey, S.W., and D.R. Petersen (2001), Activation of Kupffer cells during the course of carbon tetrachloride-induced liver injury and fibrosis in rats, Exp Mol Pathol, vol. 71, no. 3, pp. 226-240.
Møller, H.J. (2012), Soluble CD163.Scand J Clin Lab Invest, vol. 72, no. 1, pp. 1-13.
Roberts, R.A. et al. (2007), Role of the Kupffer cell in mediating hepatic toxicity and carcinogenesis, Toxicol Sci, vol. 96, no. 1, pp. 2-15.
Su, G.L. et al. (2002), Activation of human and mouse Kupffer cells by lipopolysaccharide is mediated by CD14, Am J Physiol Gastrointest Liver Physiol, vol. 283, no. 3, pp. G640-645.
Tacke, F. and H.W. Zimmermann (2014), Macrophage heterogeneity in liver injury and fibrosis, J Hepatol, vol. 60, no. 5, pp. 1090- 1096.
Takahara, T et al. (2006), Gene expression profiles of hepatic cell-type specific marker genes in progression of liver fibrosis, World J Gastroenterol, vol. 12, no. 40, pp. 6473-6499.
Vajdova, K. et al. (2004), Ischemic preconditioning and intermittent clamping improve murine hepatic microcirculation and Kupffer cell function after ischemic injury, Liver Transpl, vol. 10, no. 4, pp. 520–528
Winwood, P.J., and M.J. Arthur (1993), Kupffer cells: their activation and role in animal models of liver injury and human liver disease, Semin Liver Dis, vol. 13, no. 1, pp. 50-59.